Phenylalanine, tyrosine and tryptophan biosynthesis in Acinetobacter baumannii AYE
Subsystem of Curated model of A. baumannii AYE (BioModels MODEL2406250007), a genome-scale metabolic model of Acinetobacter baumannii AYE. It holds 25 reactions and 27 genes.

reaction | equation | compartment | EC | gene rule | PMID
DDPA: 3-deoxy-D-arabino-heptulosonate 7-phosphate synthetase | D-Erythrose 4-phosphate + H2O + Phosphoenolpyruvate => 2-Dehydro-3-deoxy-D-arabino-heptonate 7-phosphate + Phosphate | cytosol | 2.5.1.54 | ABAYE_RS08615 or ABAYE_RS10175 | -
DHQS: 3-dehydroquinate synthase | 2-Dehydro-3-deoxy-D-arabino-heptonate 7-phosphate => 3-Dehydroquinate + Phosphate | cytosol | 4.2.3.4 | ABAYE_RS02015 | -
DHQTi: 3-dehydroquinate dehydratase, irreversible | 3-Dehydroquinate <=> 3-Dehydroshikimate + H2O | cytosol | 4.2.1.10 | ABAYE_RS08045 or ABAYE_RS08735 | -
SHK3Dr: Shikimate dehydrogenase | 3-Dehydroshikimate + H+ + NADPH => NADP+ + Shikimate | cytosol | 1.1.1.25, 1.1.1.282 | ABAYE_RS02405 | -
SHKK: Shikimate kinase | ATP + Shikimate => ADP + H+ + Shikimate 5-phosphate | cytosol | 2.7.1.71 | ABAYE_RS02010 | -
PSCVT: 3-phosphoshikimate 1-carboxyvinyltransferase | Phosphoenolpyruvate + Shikimate 5-phosphate => 5-O-(1-Carboxyvinyl)-3-phosphoshikimate + Phosphate | cytosol | 2.5.1.19 | ABAYE_RS06470 | -
CHORS: Chorismate synthase | 5-O-(1-Carboxyvinyl)-3-phosphoshikimate => Chorismate + Phosphate | cytosol | 4.2.3.5 | ABAYE_RS10010 | -
ANS: Anthranilate synthase | Chorismate + L-Glutamine => Anthranilate + L-Glutamate + H+ + Pyruvate | cytosol | 4.1.3.27 | ABAYE_RS06050 or ABAYE_RS17400 | -
ANPRT: Anthranilate phosphoribosyltransferase | Anthranilate + 5-Phospho-alpha-D-ribose 1-diphosphate => Diphosphate + N-(5-Phospho-D-ribosyl)anthranilate | cytosol | 2.4.2.18 | ABAYE_RS06035 | -
PRAIi: Phosphoribosylanthranilate isomerase (irreversible) | N-(5-Phospho-D-ribosyl)anthranilate => 1-(2-Carboxyphenylamino)-1-deoxy-D-ribulose 5-phosphate | cytosol | 5.3.1.24 | ABAYE_RS03580 | -
IGPS: Indole-3-glycerol-phosphate synthase | 1-(2-Carboxyphenylamino)-1-deoxy-D-ribulose 5-phosphate + H+ => C'-(3-Indolyl)-glycerol 3-phosphate + CO2 + H2O | cytosol | 4.1.1.48 | ABAYE_RS06030 | -
TRPS1: Tryptophan synthase (indoleglycerol phosphate) | C'-(3-Indolyl)-glycerol 3-phosphate + L-Serine => Glyceraldehyde 3-phosphate + H2O + L-Tryptophan | cytosol | 4.2.1.20 | ABAYE_RS03585 or ABAYE_RS03610 or ABAYE_RS10020 | -
TRPS3: Tryptophan synthase (indoleglycerol phosphate) | C'-(3-Indolyl)-glycerol 3-phosphate <=> Glyceraldehyde 3-phosphate + Indole | cytosol | 4.1.2.8, 4.2.1.20 | ABAYE_RS03610 | -
TRPS2: Tryptophan synthase (indole) | Indole + L-Serine => H2O + L-Tryptophan | cytosol | 4.2.1.122, 4.2.1.20 | ABAYE_RS03585 or ABAYE_RS10020 | -
TYRTAi: Tyrosine transaminase  irreversible | 3-(4-Hydroxyphenyl)pyruvate + L-Glutamate => 2-Oxoglutarate + L-Tyrosine | cytosol | 2.6.1.57, 2.6.1.5, 2.6.1.9, 2.6.1.1 | ABAYE_RS05270 or ABAYE_RS15590 or ABAYE_RS18830 | -
TYRTRS: Tyrosyl-tRNA synthetase | ATP + TRNA(Tyr) + L-Tyrosine => AMP + Diphosphate + L-Tyrosyl-tRNA(Tyr) | cytosol | 6.1.1.1 | ABAYE_RS00620 | -
CHORM: Chorismate mutase | Chorismate <=> Prephenate | cytosol | 5.4.99.5 | ABAYE_RS06465 or ABAYE_RS07770 | -
PPND: Prephenate dehydrogenase | NAD+ + Prephenate => 3-(4-Hydroxyphenyl)pyruvate + CO2 + NADH | cytosol | 1.3.1.12 | ABAYE_RS06470 | -
PPNDH: Prephenate dehydratase | H+ + Prephenate => CO2 + H2O + Phenylpyruvate | cytosol | 4.2.1.91, 4.2.1.51 | ABAYE_RS06465 | -
ANS2: Anthranilate synthase 2 | Chorismate + Ammonium => Anthranilate + H2O + H+ + Pyruvate | cytosol | 4.1.3.27 | ABAYE_RS06050 or ABAYE_RS17400 | -
QSDH | Pyrroloquinoline-quinone + Shikimate <=> 3-Dehydroshikimate + 2 H+ + Reduced pyrroloquinoline-quinone | cytosol | - | ABAYE_RS08750 | -
Q3DHS | 3-Dehydroshikimate <=> 3,4-Dihydroxybenzoate | cytosol | - | ABAYE_RS08740 | -
QUIDH: Quinate dehydrogenase  pyrroloquinoline quinone | Pyrroloquinoline-quinone + Quinate <=> 3-Dehydroquinate + Reduced pyrroloquinoline-quinone | cytosol | 1.1.99.25, 1.1.5.8 | ABAYE_RS08750 | -
AROH: L-Arogenate hydro-lyase | L-Arogenate => CO2 + H2O + L-Phenylalanine | cytosol | 4.2.1.91, 4.2.1.51 | ABAYE_RS06465 | -
PHETRS: Phenylalanyl-tRNA synthetase | ATP + L-Phenylalanine + TRNA(Phe) => AMP + L-Phenylalanyl-tRNA(Phe) + Diphosphate | cytosol | 6.1.1.20 | ABAYE_RS15755 and ABAYE_RS15760 | -

Genes: ABAYE_RS02015, ABAYE_RS08615, ABAYE_RS10175, ABAYE_RS02405, ABAYE_RS08045, ABAYE_RS08735, ABAYE_RS02010, ABAYE_RS06470, ABAYE_RS10010, ABAYE_RS06035, ABAYE_RS06050, ABAYE_RS17400, ABAYE_RS03580, ABAYE_RS06030, ABAYE_RS03585, ABAYE_RS03610, ABAYE_RS10020, ABAYE_RS00620, ABAYE_RS06465, ABAYE_RS07770, ABAYE_RS15755, ABAYE_RS15760, ABAYE_RS08750, ABAYE_RS05270, ABAYE_RS15590, ABAYE_RS18830, ABAYE_RS08740